A human gene variant entry

Variations
- mutation M1V; ClinVar: 15927; dbSNP: rs137854530
- mutation Q12X; ClinVar: 209158; dbSNP: rs797045046
- mutation L99P; ClinVar: 15931; dbSNP: rs137854531
- mutation A102V; ClinVar: 430510; dbSNP: rs1131691999
- mutation R165C; ClinVar: 15932; dbSNP: rs137854532
- mutation R231H; ClinVar: 15946; dbSNP: rs137854538
- mutation R258W; ClinVar: 15941; dbSNP: rs137854535
- mutation S250R; ClinVar: 15939; dbSNP: rs137854534
- mutation A366S; ClinVar: 15944; dbSNP: rs137854537

Networks
- CaSR-PTH signaling (nt06318)

Diseases
- Pseudohypoparathyroidism (H00244)

Name of this variant: GNAS inactivating mutation
KEGG variant 2778v2, Homo sapiens
Type: Loss of function
Gene: GNAS  GNAS complex locus

References
- Levine MA et al. Genetic basis for resistance to parathyroid hormone. Horm Res 60 Suppl 3:87-95 (2003) doi:10.1159/000074508
- Mantovani G et al. Pseudohypoparathyroidism and Gsalpha-cAMP-linked disorders: current view and open issues. Nat Rev Endocrinol 12:347-56 (2016) doi:10.1038/nrendo.2016.52
- Mannstadt M et al. Hypoparathyroidism. Nat Rev Dis Primers 3:17055 (2017) doi:10.1038/nrdp.2017.55
